Pathway: glycine biosynthesis
Organism: Staphylococcus epidermidis (strain ATCC 35984 / DSM 28319 / BCRC 17069 / CCUG 31568 / BM 3577 / RP62A)

Class: Amino-acid biosynthesis

Sub-pathway: glycine from L-serine
Step 1 of 1: Serine hydroxymethyltransferase, gene glyA (SERP1719), UniProt Q5HMB0, EC 2.1.2.1
  (6R)-5,10-methylene-5,6,7,8-tetrahydrofolate + glycine + H2O = (6S)-5,6,7,8-tetrahydrofolate + L-serine [RHEA:15481]
  Cofactors: pyridoxal 5'-phosphate
  Location: Cytoplasm
  Function: Catalyzes the reversible interconversion of serine and glycine with tetrahydrofolate (THF) serving as the one-carbon carrier. This reaction serves as the major source of one-carbon groups required for the biosynthesis of purines, thymidylate, methionine, and other important biomolecules. Also exhibits THF-independent aldolase activity toward beta-hydroxyamino acids, producing glycine and aldehydes, via a retro-aldol mechanism.
  Evidence for the pathway: by sequence model
